Organism: Bos taurus
Type: enzyme
EC: 3.1.3.16
General function: Signal transduction mechanisms
Specific function: Protein phosphatase that associates with over 200 regulatory proteins to form highly specific holoenzymes which dephosphorylate hundreds of biological targets. Protein phosphatase 1 (PP1) is essential for cell division, and participates in the regulation of glycogen metabolism, muscle contractility and protein synthesis. Dephosphorylates RPS6KB1. Involved in regulation of ionic conductances and long-term synaptic plasticity. May play an important role in dephosphorylating substrates such as the postsynaptic density-associated Ca(2+)/calmodulin dependent protein kinase II. Component of the PTW/PP1 phosphatase complex, which plays a role in the control of chromatin structure and cell cycle progression during the transition from mitosis into interphase. In balance with CSNK1D and CSNK1E, determines the circadian period length, through the regulation of the speed and rhythmicity of PER1 and PER2 phosphorylation. May dephosphorylate CSNK1D and CSNK1E (By similarity).

Associated metabolites:
Iron; Glycogen; Manganese

Protein: Serine/threonine-protein phosphatase PP1-gamma catalytic subunit (gene PPP1CC, UniProt P61287, BMDBP00649)